CD3E: innate immunity interactions
Curated in InnateDB. Organism: Homo sapiens.

- CD3E directly interacts with with CD3D (direct interaction). anti bait coimmunoprecipitation, PMID 17023417
- CD3E directly interacts with with CD3G (direct interaction). anti bait coimmunoprecipitation, PMID 17023417
- FCER1G physically associates with CD3E (physical association). anti bait coimmunoprecipitation, T cell, peripheral blood mononuclear cells, PMID 11352243